Yinzhihuang oral liquid protects against non-alcoholic steatohepatitis via modulation of the gut-liver axis in mice
Yinzhihuang oral liquid protects against non-alcoholic steatohepatitis via modulation of the gut-liver axis in mice. Shuyu Li, et al. Ann Transl Med. 2022 Jun;10(11):631. PMC9263770, F9

Graphic abstract. Yinzhihuang oral liquid effectively alleviated steatosis, inflammation, and fibrosis, reduced serum aspartate transaminase and alanine transaminase, and improved glycolipid metabolism of NASH mouse. Meanwhile, YZH treatment significantly decreased the abundance of harmful bacteria, such as Mucispirillum, Helicobacter, and Desulfovibrionaceae. Mechanistically, YZH reduced gut leaky, decreased serum LPS, IL-6, and TNF-α levels, and increased IL10 in serum. In the liver, YZH decreased MCP-1, IL-1β and alleviated macrophage infiltration, especially pro-inflammatory macrophages. Moreover, YZH inhibited the canonical TLR4, MyD88, NFκB signaling pathway. NASH, non-alcoholic steatohepatitis; YZH, yinzhihuang; LPS, lipopolysaccharide; IL-6, interleukin-6; TNF-α, tumor necrosis factor alpha; MCP-1, monocyte chemoattractant protein 1; IL-1β, interleukin-1 beta; TLR4, toll-like receptor 4; MyD88, myeloid differentiation primary response 88; NFκB, nuclear factor kappa B.

Candidate Homo sapiens genes, from OCR of the figure and alias matching: IL1B, IRF5, IL6, TNF, IL10
Candidate Mus musculus genes, from OCR of the figure and alias matching: Irf5, Il6, Tnf, Il10
